Organisms with evidence: Aspergillus flavus, Aspergillus parasiticus
Source: MetaCyc
The source copy stores no step order; order and directions below are inferred from shared metabolites.

Reactions in order:
1. a hexanoyl-[acp] + 7 malonyl-CoA + 5 H+ => norsolorinate anthrone + a soluble [acyl-carrier protein] + 7 coenzyme A + 7 CO2 + 2 H2O (EC 2.3.1.221)
   enzyme: norsolorinate anthrone synthase [Aspergillus parasiticus], encoded by aflC (P875_00052995)
2. norsolorinate anthrone + oxygen => norsolorinate + H2O (EC 1.13.12.20)
   enzyme: norsolorinate anthrone oxidase, gene not recorded
   enzyme: norsolorinate anthrone oxidase [Aspergillus parasiticus], encoded by hypC
3. norsolorinate + NADPH + H+ <=> (1'S)-averantin + NADP+ (EC 1.1.1.349)
   enzyme: norsolorinate ketoreductase [Aspergillus parasiticus], encoded by nor-1 (P875_00052988); located in cytosol
4. (1'S)-averantin + a reduced [NADPH-hemoprotein reductase] + oxygen => (1'S,5'S)-hydroxyaverantin + an oxidized [NADPH-hemoprotein reductase] + H2O (EC 1.14.14.116)
   enzyme: (1'S,5'S)-hydroxyaverantin synthase [Aspergillus parasiticus], encoded by avnA (P875_00052996-2)
5. (1'S,5'S)-hydroxyaverantin + NAD+ => H+ + 5'-oxoaverantin + NADH (EC 1.1.1.352)
   enzyme: (1'S,5'S)-hydroxyaverantin dehydrogenase [Aspergillus parasiticus], encoded by adhA (P875_00052989-1)
6. (1'S)-averantin + a reduced [NADPH-hemoprotein reductase] + oxygen => (1'S,5'R)-hydroxyaverantin + an oxidized [NADPH-hemoprotein reductase] + H2O (EC 1.14.14.116)
   enzyme: (1'S,5'R)-hydroxyaverantin synthase [Aspergillus parasiticus], encoded by avnA (P875_00052996-2)
   follows step 3
7. (1'S,5'R)-hydroxyaverantin + NAD+ => H+ + 5'-oxoaverantin + NADH (EC 1.1.1.352)
   enzyme: (1'S,5'R)-hydroxyaverantin dehydrogenase [Aspergillus parasiticus], encoded by adhA (P875_00052989-1)
8. H+ + 5'-oxoaverantin => (1'S,5'S)-averufin + H2O (EC 4.2.1.142)
   enzyme: 5'-oxoaverantin cyclase, gene not recorded (protein 5'-oxoaverantin cyclase subunit)
   follows step 5
9. (1'S,5'S)-averufin + a reduced [NADPH-hemoprotein reductase] + oxygen => hydroxyversicolorone + an oxidized [NADPH-hemoprotein reductase] + H2O (EC 1.14.14.-)
   enzyme: averufin monooxygenase [Aspergillus parasiticus], encoded by cypX (P875_00052993)
10. H+ + hydroxyversicolorone + NADPH + oxygen => versiconal hemiacetal acetate + NADP+ + H2O
   enzyme: versiconal hemiacetal acetate synthase [Aspergillus parasiticus], encoded by moxY (P875_00052982); located in cytosol
11. versiconal hemiacetal acetate + H2O => versiconal + acetate (EC 3.1.1.94)
   enzyme: versiconal hemiacetal acetate esterase [Aspergillus parasiticus], encoded by estA (P875_00052989-2); inhibited by dichlorvos; located in cytosol
12. versiconal => versicolorin B + H2O + H+ (EC 4.2.1.143)
   enzyme: versiconal cyclase [Aspergillus parasiticus], encoded by vbs (P875_00052980); inhibited by versicolorin B
13. versicolorin B + NADP+ => versicolorin A + NADPH + H+ (EC 1.3.1.-)
   enzyme: versicolorin B dehydrogenase [Aspergillus parasiticus], encoded by verB (P875_00052996-1)
14. versicolorin A + a reduced unknown electron carrier + H+ => (4S,8R)-2,13,16,20-tetrahydroxy-7,9-dioxapentacyclo[10.8.0.0^3,10.0^4,8.0^4,19]icosa-1(12),2,5,10,13,16,19-heptaen-18-one + an oxidized unknown electron carrier
   no enzyme is linked to this step in the database
15. (4S,8R)-2,13,16,20-tetrahydroxy-7,9-dioxapentacyclo[10.8.0.0^3,10.0^4,8.0^4,19]icosa-1(12),2,5,10,13,16,19-heptaen-18-one + NADPH + H+ => (4S,8R,16R)-2,13,16,20-tetrahydroxy-7,9-dioxapentacyclo[10.8.0.0^3,10.0^4,8.01^4,19]icosa-1(12),2,5,10,13,19-hexaen-18-one + NADP+ (EC 1.3.1.-)
   enzyme: tetrahydroxy-7,9-dioxapentacycloicosaheptenone 16-reductase, gene not recorded
16. (4S,8R,16R)-2,13,16,20-tetrahydroxy-7,9-dioxapentacyclo[10.8.0.0^3,10.0^4,8.01^4,19]icosa-1(12),2,5,10,13,19-hexaen-18-one + an oxidized unknown electron carrier => 16-deoxyversicolorin A + H2O + a reduced unknown electron carrier
   no enzyme is linked to this step in the database
17. 16-deoxyversicolorin A + a reduced [NADPH-hemoprotein reductase] + oxygen => 16-deoxyversicolorin A epoxide + an oxidized [NADPH-hemoprotein reductase] + H2O (EC 1.14.14.-)
   enzyme: 16-deoxyversicolorin A monooxygenase, gene not recorded
18. 16-deoxyversicolorin A epoxide => (4S,8R)-2,19-dihydroxy-7,9-dioxapentacyclo[10.8.0.0^3,10.0^4,8.0^4,19]icosa-1,3(10),5,11,14,16-hexaene-13,18,20-trione
   enzyme: 16-deoxyversicolorin A epoxidase, gene not recorded
19. (4S,8R)-2,19-dihydroxy-7,9-dioxapentacyclo[10.8.0.0^3,10.0^4,8.0^4,19]icosa-1,3(10),5,11,14,16-hexaene-13,18,20-trione + oxygen + NADPH + H+ => (4S,8R)-2,20-dihydroxy-7,9,13-trioxapentacyclo[10.9.0.0^3,10.0^4,8.0^15,20]henicosa-1,3(10),5,11,15,17-hexaene-14,19,21-trione + H2O + NADP+
   enzyme: dihydroxy-7,9-dioxapentacycloicosahexaene-13,18,20-trione oxidase, gene not recorded
20. (4S,8R)-2,20-dihydroxy-7,9,13-trioxapentacyclo[10.9.0.0^3,10.0^4,8.0^15,20]henicosa-1,3(10),5,11,15,17-hexaene-14,19,21-trione => 6-demethylsterigmatocystin + CO2 (EC 4.1.1.-)
   no enzyme is linked to this step in the database
21. S-adenosyl-L-methionine + 6-demethylsterigmatocystin => H+ + S-adenosyl-L-homocysteine + sterigmatocystin (EC 2.1.1.109)
   enzyme: 6-demethylsterigmatocystin O-methyltransferase [Aspergillus parasiticus], encoded by dmtA (P875_00052999-2); inhibited by N-ethylmaleimide; located in cytosol
22. S-adenosyl-L-methionine + sterigmatocystin => 8-O-methylsterigmatocystin + S-adenosyl-L-homocysteine + H+ (EC 2.1.1.110)
   enzyme: sterigmatocystin O-methyltransferase [Aspergillus parasiticus], encoded by omtA (P875_00052999-1); inhibited by iodoacetamide, N-ethylmaleimide, mercuriphenyl acetate, S-adenosyl-L-homocysteine (competitive), Zn2+, Cu2+, Hg2+, Fe2+
23. 8-O-methylsterigmatocystin + 2 reduced [NADPH-hemoprotein reductase] + 2 oxygen => aflatoxin B1 + 2 oxidized [NADPH-hemoprotein reductase] + H2O + CO2 + methanol (EC 1.14.14.117)
   enzyme: 8-O-methylsterigmatocystin monooxygenase [Aspergillus parasiticus], encoded by ordA (P875_00052985)
24. 8-O-methylsterigmatocystin => aflatoxin G1
   no enzyme is linked to this step in the database
   follows step 22
25. versicolorin B => dihydrodemethylsterigmatocystin
   no enzyme is linked to this step in the database
   follows step 12
26. S-adenosyl-L-methionine + dihydrodemethylsterigmatocystin => H+ + dihydrosterigmatocystin + S-adenosyl-L-homocysteine (EC 2.1.1.109)
   enzyme: dihydrodemethylsterigmatocystin O-methyltransferase [Aspergillus parasiticus], encoded by dmtA (P875_00052999-2); located in cytosol
27. S-adenosyl-L-methionine + dihydrosterigmatocystin => H+ + 8-O-methyldihydrosterigmatocystin + S-adenosyl-L-homocysteine (EC 2.1.1.110)
   enzyme: dihydrosterigmatocystin O-methyltransferase [Aspergillus parasiticus], encoded by omtA (P875_00052999-1)
28. 8-O-methyldihydrosterigmatocystin + 2 reduced [NADPH-hemoprotein reductase] + 2 oxygen => aflatoxin B2 + 2 oxidized [NADPH-hemoprotein reductase] + H2O + CO2 + methanol (EC 1.14.14.117)
   enzyme: dihydro-O-methylsterigmatocystin monooxygenase [Aspergillus parasiticus], encoded by ordA (P875_00052985)
29. 8-O-methyldihydrosterigmatocystin => aflatoxin G2
   no enzyme is linked to this step in the database
   follows step 27
30. hydroxyversicolorone + NADPH => versicolorone + NADP+ (EC 1.1.1.353)
   enzyme: hydroxyversicolorone reductase, gene not recorded (protein versiconal hemiacetal acetate reductase)
   follows step 9
31. H+ + versicolorone + NADPH + oxygen => versiconol acetate + NADP+ + H2O
   enzyme: versiconal acetate synthase [Aspergillus parasiticus], encoded by moxY (P875_00052982); located in cytosol
32. versiconal hemiacetal acetate + NADPH => versiconol acetate + NADP+ (EC 1.1.1.353)
   enzyme: versiconal hemiacetal acetate reductase, gene not recorded
   follows step 10
33. versiconol acetate + H2O => versiconol + acetate (EC 3.1.1.94)
   enzyme: versiconol acetate esterase [Aspergillus parasiticus], encoded by estA (P875_00052989-2); inhibited by dichlorvos; located in cytosol
   follows step 31
34. versiconal + NADPH => versiconol + NADP+ (EC 1.1.1.353)
   enzyme: versiconal reductase, gene not recorded (protein versiconal hemiacetal acetate reductase)
   follows step 11

Genes (13): aflC, hypC, nor-1, avnA, adhA, cypX, moxY, estA, vbs, verB, dmtA, omtA, ordA

The pathway described above is: superpathway of aflatoxin biosynthesis

Identifier: PWY-5961
Pathway class: Secondary Metabolite Biosynthesis
Sub-pathways: (1'S,5'S)-averufin biosynthesis; versicolorin B biosynthesis; sterigmatocystin biosynthesis; aflatoxins B1 and G1 biosynthesis; aflatoxins B2 and G2 biosynthesis
Expected taxonomic range: Fungi
Key reactions: versicolorin B dehydrogenase; versicolorin B dehydrogenase
References: PMID 18486503, 17620135, 17665189, 16108793, 16535712, 18246345, 9771940, 10618248, 16448506, 8968101, 7618880, 11996570, 15022028, 15094053, 15006741

Summary:
The mycotoxins sterigmatocystin and dihydrosterigmatocystin are intermediates in the biosynthesis of the B-group and G-group aflatoxins, which constitute the major groups of naturally occurring aflatoxins. The production of aflatoxins by some strains of several Aspergillus species has been extensively studied. However many species, including the model organism Emericella nidulans (previously known as Aspergullus nidulans), produce only sterigmatocystin as a final product (in [PMID 18486503]). Aspergillus parasiticus produces both B- and G-group aflatoxins from sterigmatocystin and dihydrosterigmatocystin, while Aspergillus flavus produces only B-group aflatoxins. The biological role of these mycotoxins in fungi remains unclear (in [PMID 17620135, 18246345] and reviewed in [PMID 15022028]).

Aflatoxins are highly toxic and carcinogenic crop contaminants that create major economic and public health problems worldwide. Much research has been focused on identifying compounds that inhibit aflatoxin biosynthesis. aflatoxin B1 is metabolized by mammalian liver cytochrome P450 enzymes to a mutagenic epoxide that covalently binds to DNA. Its genotoxic mechanism of action has been studied in yeast [PMID 8968101, 9771940]. Other species, such as Aspergillus oryzae and Aspergillus sojae, are unable to produce aflatoxins and are used in food fermentation [PMID 17665189].

Most of the aflatoxin biosynthetic genes are clustered in Aspergilli and are positively regulated by gene aflR (in [PMID 17620135, 16448506, 16108793, 15094053, 7618880, 16535712] and reviewed in [PMID 15022028] and [PMID 15006741]). The enzyme reactions and biosynthetic intermediates in the aflatoxin biosynthetic pathway have been reviewed [PMID 15022028].

For detailed pathway comments, click on the subpathways listed below. Overall, the aflatoxin biosynthesis pathway contains several cytochrome P450 monooxygenase-catalyzed steps that mediate the major skeletal rearrangements (in [PMID 11996570]). Monooxygenases are involved in both the biosynthesis and degradation of toxic compounds (in [PMID 10618248]). The pathway is costly in its consumption of NADPH and appears to be dependent on the energy status of the organism. A key desaturation step of the bisfuran ring occurs during the conversion of versicolorin B to versicolorin A. This desaturation is a branch point that separates the biosynthesis of aflatoxins B1 and G1 from aflatoxins B2 and G2. The production of aflatoxin B1 from 8-O-methylsterigmatocystin and aflatoxin B2 from 8-O-methyldihydrosterigmatocystin remarkably appears to involve multiple transformations catalyzed by a single cytochrome P-450 enzyme [PMID 11996570] and reviewed in [PMID 15022028]. Aflatoxins are excreted from mycelia and their biosynthetic intermediates accumulate in cells. No aflatoxin export system has yet been identified. The biochemistry of the pathway has been reviewed in detail in [PMID 15022028]. Strains of Aspergillus flavus are thought to produce only aflatoxins B1 and B2, while strains of Aspergillus parasiticus produce all four major aflatoxins (B1, B2, G1 and G2).
